Ortholog: chrysanthemal dehydrogenase
KEGG ortholog K29098
Symbol: ALDH1
EC: 1.2.1.-

Pathways
alpha-Linolenic acid metabolism (map00592)
Biosynthesis of secondary metabolites (map01110)
